MNXR192840: [methyl-Co(III) glycine betaine-specific corrinoid protein]--tetrahydrofolate methyltransferase

Reaction: a 5-methyltetrahydrofolate (MNXM1101162) + a [Co(I) glycine betaine-specific corrinoid protein] (MNXM1134242) = a [methyl-Co(III) glycine betaine-specific corrinoid protein] (MNXM1134514) + a tetrahydrofolate (MNXM13027)
Not balanced or not checked.
Compounds:
- a 5-methyltetrahydrofolate (MNXM1101162; metacycM:5-METHYL-THF-GLU-N), C20H23N7O5*, charge -1, SMILES [*]C(=O)CC[C@H](NC(=O)C1=CC=C(NC[C@H]2CNC3=C(C(=O)NC(N)=N3)N2C)C=C1)C(=O)[O-]
- a [Co(I) glycine betaine-specific corrinoid protein] (MNXM1134242; metacycM:CoI-MtgC-Proteins), C54H79CoN14O9*2, charge 0, SMILES [*]N[C@@H](CC1=CNC=[N+]1[Co-4]123N4C5=C(C)C6=[N+]1C(=CC1=[N+]2C(=C(C)C2=[N+]3[C@@](C)([C@H]4[C@H](CC(N)=O)[C@@]5(C)CCC(=O)NC[C@@H](C)O)[C@@](C)(CC(N)=O)[C@@H]2CCC(N)=O)[C@@](C)(CC(N)=O)[C@@H]1CCC(N)=O)C(C)(C)[C@@H]6CCC(N)=O)C([*])=O
- a [methyl-Co(III) glycine betaine-specific corrinoid protein] (MNXM1134514; metacycM:Methylated-MtgC-Proteins), C55H82CoN14O9*2, charge 1, SMILES [*]N[C@@H](CC1=CNC=[N+]1[Co-3]123(C)N4C5=C(C)C6=[N+]1C(=CC1=[N+]2C(=C(C)C2=[N+]3[C@@](C)([C@H]4[C@H](CC(N)=O)[C@@]5(C)CCC(=O)NC[C@@H](C)O)[C@@](C)(CC(N)=O)[C@@H]2CCC(N)=O)[C@@](C)(CC(N)=O)[C@@H]1CCC(N)=O)C(C)(C)[C@@H]6CCC(N)=O)C([*])=O
- a tetrahydrofolate (MNXM13027; metacycM:THF-GLU-N), C19H21N7O5*, charge -1, SMILES [*]C(=O)CC[C@H](NC(=O)C1=CC=C(NC[C@H]2CNC3=C(N2)C(=O)NC(N)=N3)C=C1)C(=O)[O-]
EC numbers: 2.1.1.378 ([methyl-Co(III) glycine betaine-specific corrinoid protein]--tetrahydrofolate methyltransferase)

The same reaction in each source database:
- MetaCyc RXN-21058: a [methyl-Co(III) glycine betaine-specific corrinoid protein] + a tetrahydrofolate => a 5-methyltetrahydrofolate + a [Co(I) glycine betaine-specific corrinoid protein] + H+
